Caption: Metabolic pathways for the production of 1,2-PDO from glucose (Methylglyoxal pathway). The genes in Fig. 2 are all from E. coli. ALDO: fructose–bisphosphate aldolase; tpi: triose-phosphate isomerase; mgsA: methylglyoxal synthase; gldA: glycerol dehydrogenase; yqhD: alcohol dehydrogenase; fucO: propanediol oxidoreductase; Glyoxalase system: glyoxalase I (lactoylglutathione lyase), glyoxalase II (hydroxyacylglutathione hydrolase)
Paper: A comprehensive review on microbial production of 1,2-propanediol: micro-organisms, metabolic pathways, and metabolic engineering. Yuan-ming Tao, et al. Biotechnol Biofuels. 2021;14:216. PMC8600716, F2
Pathway figure: Comprehensive review on microbial production of 1,2-propanediol: micro-organisms, metabolic pathways, and metabolic engineering
